Reaction: nonadecanoate [side 1] + H(+) [side 2] + ADP [side 2] + phosphate [side 2] = nonadecanoate [side 2] + ATP [side 2] + H2O [side 2]
Mass and charge balanced. Transport between compartments.

The same reaction in each source database:
- BiGG: ADP C10H12N5O10P2 [cytosol] + H+ [cytosol] + Phosphate [cytosol] + Nonadecanoic Acid [extracellular] = ATP C10H12N5O13P3 [cytosol] + H2O H2O [cytosol] + Nonadecanoic Acid [cytosol]
- VMH: Water [cytosol] + ATP [cytosol] + Nonadecanoic acid [cytosol] => h [cytosol] + ADP [cytosol] + hydrogenphosphate [cytosol] + Nonadecanoic acid [extracellular]

Names: HMR 0281

Source identifiers: BiGG HMR_0281, VMH HMR_0281
MetaNetX MNXR158292
